Notch pathway
Signaling in Cell Differentiation and Morphogenesis. M. Albert Basson. Cold Spring Harb Perspect Biol. 2012 Jun;4(6):a008151. PMC3367549, F5

The Notch pathway. Binding of the extracellular domain of the Notch receptor to Delta and Serrate/Jagged/LAG-2 (DSL) ligand on an adjacent cell induces a conformational change in Notch that exposes an extracellular ADAM10/TACE cleavage site. A subsequent intramembranous proteolytic cleavage by γ-secretase, releases the Notch intracellular domain (NICD), which translocates to the nucleus. NICD complexes with coactivators (CoA) and Mastermind (Mam) to replace corepressors (CoR) that occupy CBF1/Su(H)/LAG-1 (CSL)-bound Notch target gene promotors. An important group of target genes is the Hairy/enhancer of split (Hes) genes. Hes inhibits the expression of achaete-scute genes such as Ascl1 (Mash1) in cells receiving Notch signals. In cells not receiving Notch signals, Mash1 is expressed, which up-regulates the expression of Notch ligands (DSL).
